Thigmotaxis enabled by serpini1 Drer
GO-CAM causal activity model. Organism: Danio rerio.

Activities:
1. activity of serpini1 [mutant phenotype: PMID 33168193]
   is causally upstream of or within thigmotaxis [mutant phenotype: PMID 33168193]
2. activity of serpini1 [mutant phenotype: PMID 33168193]
   is causally upstream of or within regulation of neuron projection development [mutant phenotype: PMID 33168193]

Gene products: serpini1